MNXR194086: L-arginine--[L-arginyl-carrier protein] ligase

Reaction: holo-[peptidyl-carrier protein] (MNXM1090317) + ATP (MNXM3) + L-arginine (MNXM739527) = L-arginyl-[peptidyl-carrier protein] (MNXM1134979) + diphosphate (MNXM11) + AMP (MNXM728294)
Not balanced or not checked.
Compounds:
- holo-[peptidyl-carrier protein] (MNXM1090317; rheaG:11480)
- ATP (MNXM3; chebi:30616), C10H12N5O13P3, charge -4, SMILES NC1=NC=NC2=C1N=CN2[C@@H]1O[C@H](COP(=O)([O-])OP(=O)([O-])OP(=O)([O-])[O-])[C@@H](O)[C@H]1O
- L-arginine (MNXM739527; chebi:32682), C6H15N4O2, charge 1, SMILES NC(=[NH2+])NCCC[C@H]([NH3+])C(=O)[O-]
- L-arginyl-[peptidyl-carrier protein] (MNXM1134979; rheaG:15940)
- diphosphate (MNXM11; chebi:33019), HO7P2, charge -3, SMILES [H]OP(=O)([O-])OP(=O)([O-])[O-]
- AMP (MNXM728294; chebi:456215), C10H12N5O7P, charge -2, SMILES NC1=NC=NC2=C1N=CN2[C@@H]1O[C@H](COP(=O)([O-])[O-])[C@@H](O)[C@H]1O
EC numbers: 6.2.1.63 (L-arginine--[L-arginyl-carrier protein] ligase)

The same reaction in each source database:
- Rhea 62492: holo-[peptidyl-carrier protein] + L-arginine + ATP = L-arginyl-[peptidyl-carrier protein] + AMP + diphosphate
